MNXR117887: nicotine dehydrogenase

Reaction: H(+) (MNXM1) + (S)-nicotine (MNXM727560) + NADPH (MNXM738702) = NADP(+) (MNXM5) + 3,6-dihydronicotine (MNXM97391)
Mass and charge balanced.
Compounds:
- H(+) (MNXM1; mnx:PROTON), H, charge 1, SMILES [H+]
- (S)-nicotine (MNXM727560; chebi:59806), C10H15N2, charge 1, SMILES C[NH+]1CCC[C@H]1C1=CN=CC=C1
- NADPH (MNXM738702; chebi:57783), C21H26N7O17P3, charge -4, SMILES NC(=O)C1=CN([C@@H]2O[C@H](COP(=O)([O-])OP(=O)([O-])OC[C@H]3O[C@@H](N4C=NC5=C4N=CN=C5N)[C@H](OP(=O)([O-])[O-])[C@@H]3O)[C@@H](O)[C@H]2O)C=CC1
- NADP(+) (MNXM5; chebi:58349), C21H25N7O17P3, charge -3, SMILES NC(=O)C1=CC=C[N+]([C@@H]2O[C@H](COP(=O)([O-])OP(=O)([O-])OC[C@H]3O[C@@H](N4C=NC5=C4N=CN=C5N)[C@H](OP(=O)([O-])[O-])[C@@H]3O)[C@@H](O)[C@H]2O)=C1
- 3,6-dihydronicotine (MNXM97391; metacycM:CPD-14076), C10H17N2, charge 1, SMILES C[NH+]1CCC[C@H]1C1C=CCN=C1
EC numbers: 1.1.1

The same reaction in each source database:
- MetaCyc RXN-13060 (nicotine dehydrogenase): 3,6-dihydronicotine + NADP+ => (S)-nicotine + NADPH + H+
- ModelSEED rxn23351 (nicotine dehydrogenase; RXN-13060.c): NADP + 3,6-dihydroxynicotine = NADPH + H+ + Nicotine
